MNXR175871: RXN-10932.c

Reaction: Holyrine A + O2 = Holyrine B + H2O
Not balanced or not checked.
Compounds:
- Holyrine A (MNXM11826; chebi:176941), C26H24N4O3, charge 0, SMILES C[C@@H]1O[C@@H](N2C3=C(C=CC=C3)C3=C4C(=O)NCC4=C4C5=C(C=CC=C5)NC4=C32)C[C@@H](N)[C@H]1O
- O2 (MNXM735438; chebi:15379), O2, charge 0, SMILES O=O
- Holyrine B (MNXM11827; chebi:200600), C26H24N4O4, charge 0, SMILES CC1(O)O[C@@H](N2C3=C(C=CC=C3)C3=C2C2=C(C4=C(C=CC=C4)N2)C2=C3C(=O)NC2)C[C@@H](N)[C@H]1O
- H2O (WATER; mnx:WATER), H2O, charge 0, SMILES [H]O[H]

The same reaction in each source database:
- ModelSEED rxn21229 (RXN-10932.c): O2 + 2 H+ + holyrine A = H2O + holyrine B
